L-threonine biosynthesis in Staphylococcus epidermidis (strain ATCC 35984 / DSM 28319 / BCRC 17069 / CCUG 31568 / BM 3577 / RP62A)

Class: Amino-acid biosynthesis

Sub-pathway: L-threonine from L-aspartate
Step 4 of 5: Homoserine kinase, gene thrB (SERP0899), UniProt Q5HPL2, EC 2.7.1.39
  L-homoserine + ATP = O-phospho-L-homoserine + ADP + H(+) [RHEA:13985]
  Location: Cytoplasm
  Function: Catalyzes the ATP-dependent phosphorylation of L-homoserine to L-homoserine phosphate.
  Evidence for the pathway: by sequence model
